Type: protein
Organism: Homo sapiens

Targets:
[this protein] down-regulates the activity of [this protein] by phosphorylation at Ser318. PMID 11230133
[this protein] down-regulates the activity of RPTOR by phosphorylation at Ser721. PMID 25361081

Regulator: DAPK2
Identifier: Q9UIK4
Protein name: Death-associated protein kinase 2